Pathway figure: Biosynthetic pathway of melatonin in plants and bacteria
Paper: Boosting drought resilience: the role of endophytic Bacillus safensis in enhancing melatonin production in chickpea cultivars. Asra Karimian, et al. BMC Plant Biol. 2025;25(NA). PMC12211182, F1

Caption: Biosynthetic pathway of melatonin in plants and bacteria. Plant-derived enzymes are highlighted in blue boxes, whereas those originating from bacteria are marked with pink box. Enzymes shared by both plants and bacteria are marked with green boxes. Enzymes include tryptophan hydroxylase (TPH), tryptophan decarboxylase (TDC), tryptamine 5-hydroxylase (T5H), serotonin N-acetyltransferase (SNAT), acetyl serotonin methyltransferase (ASMT), and caffeic acid O-methyltransferase (COMT). Abbreviations correspond to intermediates and enzymes involved in the pathway
